A lipid-related gene of Mus musculus (LIPID MAPS Proteome Database).

EC Number: 2.4.1.-
Cofactor: Name=Mn(2+); Xref=ChEBI:CHEBI:29035; Evidence={ECO:0000269 PubMed:9417047};
Function: Beta-1,3-galactosyltransferase that transfers galactose from UDP-galactose to substrates with a terminal beta-N- acetylglucosamine (beta-GlcNAc) residue. Can also utilize substrates with a terminal galactose residue, albeit with lower efficiency. Involved in the biosynthesis of the carbohydrate moieties of glycolipids and glycoproteins. {ECO:0000269 PubMed:9417047}.
Pathway: Protein modification; protein glycosylation.
Similarity: Belongs to the glycosyltransferase 31 family. {ECO:0000305}.
Subcellular Location: Golgi apparatus membrane {ECO:0000305}; Single-pass type II membrane protein {ECO:0000305}.
Tissue Specificity: Detected in brain and heart. {ECO:0000269 PubMed:9417047}.
KEGG pathways: Glycosphingolipid biosynthesis - lacto and neolacto series; Glycosphingolipid biosynthesis, lacto-series, LacCer => Lc4Cer; Metabolic pathways
GO function: UDP-galactose:beta-N-acetylglucosamine beta-1,3-galactosyltransferase activity (IDA)
GO process: oligosaccharide biosynthetic process (IDA); protein glycosylation (IEA)
GO component: Golgi apparatus (IEA); integral component of membrane (IEA)
Domains: Glycosyl transferase, family 31

This is B3galt2, UDP-Gal:betaGlcNAc beta 1,3-galactosyltransferase, polypeptide 2 (Mus musculus).